Pathway figure: Neuroprotective effects of osteocalcin (OCN) in rats with Parkinson’s disease (PD)
Paper: Roles for osteocalcin in brain signalling: implications in cognition- and motor-related disorders. Chang Shan, et al. Mol Brain. 2019;12:23. PMC6434857, F1
Automatic matches of the figure's words to Homo sapiens gene names (unchecked): ATF2, ATF1, CREM, CREB1, CREB5, CREB3L2, CREB3L3, CREB3L4, CREB3, BGLAP, CREB3L1, GPR158

Caption: The neuroprotective effects of osteocalcin (OCN) in rats with Parkinson’s disease (PD). OCN, administered either peripherally or centrally, ameliorates motor dysfunction, reduces dopaminergic neuronal loss and diminishes glia-mediated inflammatory responses in PD rat model induced by 6-OHDA via the AKT/GSK3β signaling pathway
